Pathway figure: Programmed cell death as a defence against infection
Paper: Programmed cell death as a defence against infection. Ine Jorgensen, et al. Nat Rev Immunol. ;17(3):151-164. PMC5328506, Figure 4
Automatic matches of the figure's words to Homo sapiens gene names (unchecked): TNF, RIPK1, NLRP3, IFNG, FADD, RIPK3, MLKL, IL1B

Caption: Cell death pathways can interact with each other, with the caveat that once a cell death pathway runs to completion, the interaction ends. The exception to this is the lysis of apoptotic bodies by secondary necrosis, which releases cytosolic contents, effectively converting apoptosis to lytic cell death. Signalling pathways running through RIPK1 will fail if Casp8 is deleted, affecting priming of NOD-, LRR- and pyrin domain-containing 3 (NLRP3) and caspase 11,,,–. Caspase 1 driven IL-18 can have two interactions with other pathways, first by inducing interferon-γ (IFNγ) production to prime caspase 11, and second by stimulating NK cytotoxic activity. The terminal events occurring after the MLKL or gasdermin D pores open are catastrophic, resulting in loss of cellular potassium, which is the trigger for NLRP3 activation,. In the window between potassium loss and membrane rupture, NLRP3 activity will trigger caspase 1-dependent processing of interleukin-1β (IL-1β) and IL-18 processing. Finally, ASC and caspase 1 can activate caspase 8, triggering apoptosis,,,. Purple lines are interacting pathways.
